Organism: Leptospira interrogans serogroup Icterohaemorrhagiae serovar copenhageni (strain Fiocruz L1-130)

Member: NADPH-dependent 7-cyano-7-deazaguanine reductase, gene queF (LIC_11832), UniProt Q72RB6, EC 1.7.1.13
  7-aminomethyl-7-carbaguanine + 2 NADP(+) = 7-cyano-7-carbaguanine + 2 NADPH + 3 H(+) [RHEA:13409]
  Location: Cytoplasm
  Function: Catalyzes the NADPH-dependent reduction of 7-cyano-7-deazaguanine (preQ0) to 7-aminomethyl-7-deazaguanine (preQ1).
  Evidence for the pathway: by sequence model
Member: Queuine tRNA-ribosyltransferase, gene tgt (LIC_11005), UniProt Q72TL3, EC 2.4.2.29
  7-aminomethyl-7-carbaguanine + guanosine(34) in tRNA = 7-aminomethyl-7-carbaguanosine(34) in tRNA + guanine [RHEA:24104]
  Cofactors: Zn(2+)
  Evidence for the pathway: by sequence model

Pathway: tRNA-queuosine biosynthesis (trna modification) in Leptospira interrogans serogroup Icterohaemorrhagiae serovar copenhageni (strain Fiocruz L1-130).
